Fructose and mannose metabolism in Methanosarcina acetivorans C2A
Subsystem of OptFlux repository model iVS941, a genome-scale metabolic model of Methanosarcina acetivorans C2A. It holds 2 reactions and 7 genes.
The model file names no subsystems; reactions are grouped by the subsystem or pathway that their identifiers have in BiGG, VMH, KEGG or MetaCyc, so a group may be only a fragment of its pathway.

1. D Fructose 1 phosphate D glyceraldehyde 3 phosphate lyase (FBA2), EC 4.1.2.13
   D Fructose 1 phosphate <=> Dihydroxyacetone phosphate + D Glyceraldehyde  (cytosol)
   Genes: MA_RS13900 [MA2666] or MA_RS20300 [MA3889] or MA_RS02300 [MA0439] or MA_RS23960 [MA4591]

2. mannose 1 phosphate guanylyltransferase GDP reversible (MAN1PT2r)
   GDP + H + D Mannose 1 phosphate <=> GDP D mannose + Phosphate  (cytosol)
   Genes: glmU [MA3022] or glmU [MA3025] or MA_RS16430 [MA3140] or MA_RS19690 [MA3781]

Genes: MA_RS13900, MA_RS20300, MA_RS02300, MA_RS23960, glmU, MA_RS16430, MA_RS19690